Automatic matches of the figure's words to Homo sapiens gene names (unchecked): 107966124, FAS, ABCG1, ABCG5, ABCG8, INSIG1, SCAP

Caption: The mechanism by which PUFAs suppress cholesterol synthesis via inhibition of the signaling pathway of sterol regulatory element-binding protein-1 (SREBP-1) [74]. PUFAs through their action on the SCAP complex inhibit LXRα-LBD, which further generates suppression of nuclear corepressor receptors NCOR1 and NCOR2 [75]. All these inhibit the synthesis of fatty acids (FAs) as well as triglycerides (TGs). In this way, VLDL-TG is no longer synthesized. Similar to PUFAs, the high concentration of oxysterol has the same effect; it inhibits LXRα-LBD [76,77]
Paper: Biochemical Changes Induced by the Administration of Cannabis sativa Seeds in Diabetic Wistar Rats. Camelia Munteanu, et al. Nutrients. 2023 Jul;15(13). PMC10346897, F4
Pathway figure: Mechanism by which PUFAs suppress cholesterol synthesis via inhibition of the signaling pathway of sterol regulatory element-binding protein-1 (SREBP-1) [74]
